Compound: Schottenol
KEGG compound C08839
Also called: 7-Stigmastenol; (3beta,5alpha)-Stigmast-7-en-3-ol

## Properties
- Formula: C29H50O
- Exact mass: 414.3862
- Mol weight: 414.71

## Classification
- Lipids > ST  Sterol lipids > ST01 Sterols > ST0104 Stigmasterols and C24-ethyl derivatives
- Phytochemical compounds > Terpenoids > Steroids > Stigmastane

## Cross-references
- CAS: 521-03-9
- PubChem: 11032
- LIPIDMAPS: LMST01040133
- KNApSAcK: C00003671
- NIKKAJI: J13.973D
